Altered expression of genes controlling metabolism characterizes the tissue response to immune injury in lupus
Altered expression of genes controlling metabolism characterizes the tissue response to immune injury in lupus. Kathryn M. Kingsmore, et al. Sci Rep. 2021;11:14789. PMC8292402, F4

Metabolic gene expression changes in LN GL are associated with changes in the EC, kidney cell, and fibroblast gene signatures. (a) Stepwise regression coefficients and (b–h) CART analysis for metabolic pathway signatures in all glomerular LN samples and CTLs. Values in the final CART leaves for each process represent the average GSVA score of samples that were assigned to that leaf. Each resulting CART decision tree was pruned once. For all calculations, the following sample numbers were used: LN GL [CTL (n = 14), Cl II (n = 8), Cl III/IV (n = 22)]. Significant p-values in (a) reflect significant coefficients in the stepwise regression model. *, p < 0.05; **, p < 0.01; ***, p < 0.001; ****, p < 0.0001.

Automatic matches of the figure's words to Mus musculus gene names (unchecked): ci, C2, mc
